Organism: Brucella ovis (strain ATCC 25840 / 63/290 / NCTC 10512)

Member: 7-cyano-7-deazaguanine synthase, gene queC (BOV_1897), UniProt A5VSU2, EC 6.3.4.20
  7-carboxy-7-carbaguanine + NH4(+) + 2 ATP => 7-cyano-7-carbaguanine + 2 AMP + 2 diphosphate + 2 H(+) [RHEA:27982]
  7-carboxy-7-carbaguanine + ATP + H(+) => 7-carboxyadenylyl-7-carbaguanine + diphosphate [RHEA:85175]
  7-carboxyadenylyl-7-carbaguanine + NH4(+) => 7-amido-7-carbaguanine + AMP + 2 H(+) [RHEA:85179]
  7-amido-7-carbaguanine + ATP => 7-iminomethyladenylyl-7-carbaguanine + diphosphate [RHEA:85183]
  7-iminomethyladenylyl-7-carbaguanine => 7-cyano-7-carbaguanine + AMP + H(+) [RHEA:85187]
  Cofactors: Zn(2+)
  Evidence for the pathway: by sequence model

Pathway: 7-cyano-7-deazaguanine biosynthesis (purine metabolism) in Brucella ovis (strain ATCC 25840 / 63/290 / NCTC 10512).
